Relations of Homo sapiens MIR569 in Comparative Toxicogenomics Database, through Pathway Commons

MIR569 is affected by Resveratrol [PMID 22016468]; progesterone [PMID 22950660].